EC 5.1.3.2: UDP-glucose 4-epimerase (BRENDA) (part 2 of 7)
Reaction: UDP-alpha-D-glucose = UDP-alpha-D-galactose
Temperature optimum in Escherichia coli: 37 °C [Guo 2006]; 35 °C [Kim 2011]
Temperature range in Escherichia coli: 10-40 °C [Guo 2006]
pI in Escherichia coli: 6.8 [Guo 2006]
pH stability in Escherichia coli: 5.5-10 (stable, monomeric and dimeric form) [Nayar 1997]; 8.5 (25°C, 24 h, stable) [Dutta 1997]
Thermal stability in Escherichia coli: 50 °C (inactivation above, monomeric and dimeric form) [Nayar 1997]; 25 °C (pH 8.5, 24 h, stable) [Dutta 1997]; 50 °C (wild-type enzyme loses 20% of its activity after 8 min, mutant enzyme S124A/Y149F loses 80% of its activity after 8 min) [Berger 2001]
Organic solvents in Escherichia coli: urea (denaturation by 8 M urea at pH 7.0 causes 85% loss of ist secondary structure and dissociation of its constituent molecules) [Barat 2001]
Crystal structure in Escherichia coli: crystal structure of the ternary complex of UDP-galactose 4-epimerase with NADH and UDP-phenol [Thoden 1996a]; crystal structure of the oxidized and reduced forms of UDP-galactose 4-epimerase [Thoden 1996c]
Cloning in Escherichia coli: fusion enzyme consisting of UDP-galactose 4-epimerase and galactose-1-phosphate uridylyltransferase with an intervening Ala3 linker [Tamada 1994]; expression in GALE-null line of Chinesese hamster ovary cells. Enzyme from Escherichia coli can not restore the metabolic balance, because unlike the mammalian enzyme it can not catalyze the interconversion of UDP-GalNAc and UDP-GlcNAc [Schulz 2005]; Expression in Saccharomyces cerevisiae EBY100. [Zhang 2006]; expressed in Escherichia coli ER2566 cells [Kim 2011]
Purification in Escherichia coli: fusion enzyme consisting of UDP-galactose 4-epimerase and galactose-1-phosphate uridylyltransferase with an intervening Ala3 linker [Tamada 1994]; recombinant enzyme [Wei 2001]; Ni+ affinity column chromatography [Kim 2011]
Renaturation in Escherichia coli: purified enzyme dimer consists of a mixture of catalytically active subunits designated enzyme-NAD+ and inactive, abortive complexes designated enzyme-NADH-uridine nucleotide, in which the uridine nucleotide may be UDPglucose, UDPgalactose, or UDP. The abortive complexes are transformed into active enzyme-NAD+ by denaturation of the purified enzyme at 4°C in 6 M guanidine hydrochloride buffered at pH 7.0 in the presence of 0.126 mM NAD+ for 3 h, followed by dilution of guanidine hydrochloride to 0.18 M and of NAD+ to 0.076 mM for 2 h. The renatured enzyme is fully active and contains negligible amounts of NADH and uridine nucleotides [Liu 1996]; denatured by 8 M urea at pH 7.0 to a state having 15% of residual secondary structure. Dilution of the denaturant by 20 mM potassium phosphate, pH 8.5, leads to functional reconstitution of the enzyme. Reactivation follows a socond-order kinetics [Dutta 1997]; dilution of the denaturant urea by buffer at pH 8.5 leads to functional reconstitution of the dimeric holoenzyme. The refolding process is biphasic: after 2 min an equilibrium conformer is formed having 72% of its native secondary structure and by 60 min reactivation becomes complete. The early intermediate has lower energy of activation against thermal denaturation than the reactivated state [Barat 2001]
Application in Escherichia coli: synthesis (preparation of a fusion enzyme consisting of UDP-galactose 4-epimerase and galactose-1-phosphate uridylyltransferase with an intervening Ala3 linker, shows kinetic advantages in that the initial velocity to produce glucose 1-phosphate from UDPgalactose an) [Tamada 1994]
Names used in Escherichia coli: GalE [Berger 2001, Schulz 2005, Kim 2011, Frey 2013, Beerens 2015]; UDP-galactose 4'-epimerase [Schulz 2005]; GNE2 [Guo 2007]; UDP-galactose 4-epimerase [Guo 2007, Zhang 2006, Frey 2013]; UDP-hexose 4-epimerase [Guo 2007, Beerens 2015]; GNE [Guo 2006]; UDP-GlcNAc/Glc 4-epimerase [Guo 2006]; UDP-galactose-4-epimerase [Kim 2011]; Uridine diphosphogalactose-4-epimerase [Kim 2011]; UDP-Gal 4-epimerase [Beerens 2015]; UDP-sugar 4-epimerase [Beerens 2015]; Uridine diphosphate galactose 4-epimerase [Beerens 2015]

Protein in Homo sapiens: studied in [Bergren 1973, Daude 1995, Thoden 2000, Holden 2003, Timson 2005, Schulz 2004, Schulz 2005, Prodan-Zitnik 2009, McCorvie 2011]; GALE (Q14376) [Thoden 2001, Bang 2009, Wen 2014, Beerens 2015]; CHO-K1 [Urbaniak 2006a]
Reaction and mechanism in Homo sapiens: UDP-alpha-D-glucose = UDP-alpha-D-galactose (reaction mechanism, overview) [Beerens 2015]
Natural substrates and products in Homo sapiens: enzyme of galactose metabolism [Daude 1995]; impairement of the enzyme results in galacosemia III that can lead to symptoms ranging from benign to severe [Holden 2003]; UDP-galactose <=> UDP-glucose (point mutations in UDP-galactose 4-epimerase are associated with the genetic disease, type III galactosemia) [Timson 2005]; UDP-galactose <=> UDP-glucose (final step of the Leloir pathway) [Schulz 2004]; UDP-galactose <=> UDP-glucose (enzyme contributes to the Lelpoir pathway and also functions as a gatekeeper overseeing the ratios of important substrate pools required for the synthesis of glycosylated macromolecules) [Schulz 2005]; UDP-GalNAc <=> UDP-GlcNAc (enzyme contributes to the Lelpoir pathway and also functions as a gatekeeper overseeing the ratios of important substrate pools required for the synthesis of glycosylated macromolecules) [Schulz 2005]; UDP-alpha-D-glucose <=> UDP-alpha-D-galactose (The enzyme UDP-glucose 4'-epimerase (GalE) interconverts UDP-glucose (UDP-Glc) and UDP-galactose (UDP-Gal).) [Urbaniak 2006a]; UDP-alpha-D-glucose <=> UDP-alpha-D-galactose [Prodan-Zitnik 2009, Beerens 2015]; UDP-glucose <=> UDP-galactose [Wen 2014]
Substrates and products in Homo sapiens: UDP-galactose -> UDP-glucose [Bergren 1973, Daude 1995]; catalyzes the interconversion of UDP-glucose and UDP-galactose during normal galactose metabolism [Thoden 2000]; UDP-GlcNAc <=> UDP-GalNAc [Holden 2003]; UDP-galactose <=> UDP-glucose [Timson 2005, Schulz 2004, Schulz 2005, McCorvie 2011]; UDP-GalNAc <=> UDP-GlcNAc [Schulz 2004, Schulz 2005]
Cofactors in Homo sapiens: NAD+ (the amino acid side chains responsible for anchoring the NAD+ to the protein include Asp33, Asn37, Asp66, Tyr157 and Lys161) [Thoden 2000]; NAD+ [McCorvie 2011]; NAD+ (the NAD+ cofactor can be removed from human GalE without denaturation. Fewer protein-NAD+ contacts are observed in the crystal structure, which explains the reversible character of cofactor binding) [Beerens 2015]
Inhibitors (-) in Homo sapiens: diamino(dimethylamino)methyl (E)-{(8alpha,13E,14alpha)-14-[2-(furan-3-yl)ethyl]-8-methylpodocarpan-13-ylidene}methyl sulfate [Urbaniak 2006a]; diethylstilbestrol [Urbaniak 2006a]; ebselen [Urbaniak 2006a]; Ethacrynic acid [Urbaniak 2006a]; haloprogin [Urbaniak 2006a]; psammaplin A [Urbaniak 2006a]
IC50 in Homo sapiens: 0.014 mM for ebselen [Urbaniak 2006a]; 0.5 mM for haloprogin [Urbaniak 2006a]; 3.6 mM for psammaplin A [Urbaniak 2006a]; 12 mM for diamino(dimethylamino)methyl (E)-{(8alpha,13E,14alpha)-14-[2-(furan-3-yl)ethyl]-8-methylpodocarpan-13-ylidene}methyl sulfate [Urbaniak 2006a]; 14 mM for Ethacrynic acid [Urbaniak 2006a]; 75 mM for diethylstilbestrol [Urbaniak 2006a]
KM in Homo sapiens: 0.035 mM for UDP-galactose (37°C, pH 8.8, mutant enzyme L313M) [Timson 2005]; 0.066 mM for UDP-galactose (37°C, pH 8.8, mutant enzyme K257R) [Timson 2005]; 0.069 mM for UDP-galactose (37°C, pH 8.8, wild-type enzyme) [Timson 2005]; 0.078 mM for UDP-galactose (37°C, pH 8.8, mutant enzyme G319E) [Timson 2005]; 0.082 mM for UDP-galactose (37°C, pH 8.8, mutant enzyme N34S) [Timson 2005]; 0.093 mM for UDP-galactose (37°C, pH 8.8, mutant enzyme G90E) [Timson 2005]; 0.097 mM for UDP-galactose (37°C, pH 8.8, mutant enzyme L183P) [Timson 2005]; 0.099 mM for UDP-galactose (37°C, pH 8.8, mutant enzyme R335H) [Timson 2005]; 0.14 mM for UDP-galactose (37°C, pH 8.8, mutant enzyme D103G) [Timson 2005]; 0.16 mM for UDP-galactose (37°C, pH 8.8, mutant enzyme V94M) [Timson 2005]; 0.048 mM for UDP-galactose (wild type enzyme, in 20 mM HEPES-KOH, pH 7.5, 1 mM dithiohreitol, and 0.3 mg/ml bovine serum albumin, at 37°C) [McCorvie 2011]; 0.2 mM for UDP-galactose (mutant enzyme M284K, in 20 mM HEPES-KOH, pH 7.5, 1 mM dithiohreitol, and 0.3 mg/ml bovine serum albumin, at 24°C) [McCorvie 2011]; 0.25 mM for UDP-galactose (mutant enzyme M284K, in 20 mM HEPES-KOH, pH 7.5, 1 mM dithiohreitol, and 0.3 mg/ml bovine serum albumin, at 37°C) [McCorvie 2011]; 0.38 mM for UDP-galactose (wild type enzyme, in 20 mM HEPES-KOH, pH 7.5, 1 mM dithiohreitol, and 0.3 mg/ml bovine serum albumin, at 24°C) [McCorvie 2011]
kcat in Homo sapiens: 0.046 s-1 for UDP-galactose (37°C, pH 8.8, mutant enzyme G90E) [Timson 2005]; 1.1 s-1 for UDP-galactose (37°C, pH 8.8, mutant enzyme V94M) [Timson 2005]; 5 s-1 for UDP-galactose (37°C, pH 8.8, mutant enzyme D103G) [Timson 2005]; 5.1 s-1 for UDP-galactose (37°C, pH 8.8, mutant enzyme K257R) [Timson 2005]; 5.8 s-1 for UDP-galactose (37°C, pH 8.8, mutant enzyme L313M) [Timson 2005]; 11 s-1 for UDP-galactose (37°C, pH 8.8, mutant enzyme L183P) [Timson 2005]; 15 s-1 for UDP-galactose (37°C, pH 8.8, mutant enzyme R335H) [Timson 2005]; 30 s-1 for UDP-galactose (37°C, pH 8.8, mutant enzyme G319E) [Timson 2005]; 32 s-1 for UDP-galactose (37°C, pH 8.8, mutant enzyme N34S) [Timson 2005]; 36 s-1 for UDP-galactose (37°C, pH 8.8, wild-type enzyme) [Timson 2005]
Function in Homo sapiens: malfunction (GALE deficiency leads to mild or severe disease with clinical symptoms similar to classical galactosemia) [Prodan-Zitnik 2009]; metabolism (GALE catalyzes the third step of the Leloir pathway of galactose metabolism) [Prodan-Zitnik 2009]; malfunction (UDP-galactose-4-epimerase deficiency causes galactosemia. Altered protein stability is due to misfolding and loss or reduction of enzyme activity is responsible for the molecular defects underlying GALE-deficiency galactosemia) [Bang 2009]; metabolism (GALE is involved in the galactose metabolic pathway) [Bang 2009]; malfunction (silencing GALE gene with specific siRNAs results in a markedly inhibition of proteoglycans (PGs)synthesis in human articular chondrocytes. GALE protein levels are also decreased in both human osteoarthritis cartilage, thus leading to losses of PGs contents. GALE inhibition might contribute to osteoarthritis progress. Mutations of gene GALE in humans results in an inherited metabolic disease, the type III galactosemia) [Wen 2014]; physiological function (UDP-galactose-4-epimerase (GALE) is a key enzyme catalyzing the interconversion of UDP-glucose and UDP-galactose, as well as UDP-N-acetylglucosamine and UDP-N-acetylgalactosamine, which are all precursors for the proteoglycans (PGs) synthesis. Role of GALE in PGs synthesis of human articular chondrocytes, the GALE expression in osteoarthritis, and the regulation of GALE expression by interleukin-1beta, overview. GALE mRNA expression is stimulated by interleukin-1beta in early phase, but suppressed in late phase, while the suppression of GALE expression induced by interleukin-1beta is mainly mediated by stress-activated protein kinase/c-Jun N-terminal kinase pathway. Both SAP/JNK inhibitor SP600125 and p38 MAPK inhibitor SB203580 attenuate the suppression of interleukin-1beta on GAG synthesis and GALE mRNA expression of chondrocyte. Critical role of GALE in maintaining cartilage homeostasis) [Wen 2014]; evolution (UDP-Gal 4-epimerases and the other GalE-like UDP-sugar 4-epimerases belong to the short-chain dehydrogenase/reductase (SDR) superfamily of proteins. Classification of UDP-hexose 4-epimerases into three groups with distinct substrate promiscuity. Group 1 contains the 4-epimerases that exhibit a strong preference for non-acetylated substrates (such as Escherichia coli enzyme eGalE), group 2 members can epimerize both non-acetylated and N-acetylated substrates equally well (such as the human enzyme hGalE), and group 3 epimerases are very specific for N-acetylated substrates (like the WbpP from Pseudomonas aeruginosa)) [Beerens 2015]
Function in Homo sapiens: metabolism (UDP-sugar 4-epimerase (GalE) is one of enzymes in the Leloir pathway) [Beerens 2015]; comparison of the hexagonal box model of sugar-binding pockets of several GalE enzymes. The human enzyme has a smaller active site, explaining the secondary role of the human enzyme, which is epimerization of UDP-N-acetylgalactosamine (UDP-Gal-NAc). Activity on the larger acetylated substrates requires a larger active site [Beerens 2015]; physiological function (UDP-galactose 4-epimerase is important for the biosynthesis of other polysaccharide structures, such as proteoglycans (PGs) of articular chondrocytes. Secondary role of the human enzyme is epimerization of UDP-N-acetylgalactosamine (UDP-Gal-NAc)) [Beerens 2015]
Expression in Homo sapiens: down-regulated (GALE mRNA expression is stimulated by interleukin-1beta in early phase, but suppressed in late phase, while the suppression of GALE expression induced by interleukin-1beta is mainly mediated by stress-activated protein kinase/c-Jun N-terminal kinase pathway. Both SAP/JNK inhibitor SP600125 and p38 MAPK inhibitor SB203580 attenuate the suppression of interleukin-1beta on GAG synthesis and GALE mRNA expression of chondrocyte) [Wen 2014]; up-regulated (GALE mRNA expression is stimulated by interleukin-1beta in early phase, but suppressed in late phase, while the suppression of GALE expression induced by interleukin-1beta is mainly mediated by stress-activated protein kinase/c-Jun N-terminal kinase pathway) [Wen 2014]
Source tissue in Homo sapiens: erythrocyte (from adults and newborn infants) [Bergren 1973]; erythrocyte [Prodan-Zitnik 2009]; cartilage (from the knee joints) [Wen 2014]; chondrocyte [Wen 2014]
Variants in Homo sapiens: D103G (the ratio of turnover number to Km-value is 14.4fold lower than the wild-type ratio) [Timson 2005]; G319E (very littel change in steady-state kinetic parameters compared with the wild-type protein) [Timson 2005]; G90E (the ratio of turnover number to Km-value is 1040fold lower than the wild-type ratio. Mutant enzyme is more susceptible to proteolysis than the wild-type protein, presence of substrate at saturating level (1 mM) partially protect the enzyme from proteolysis) [Timson 2005]; K257R (the ratio of turnover number to Km-value is 6.7fold lower than the wild-type ratio) [Timson 2005]; L183P (the ratio of turnover number to Km-value is 4.7fold lower than the wild-type ratio. Mutant enzyme is highly susceptible to proteolysis during expression and purification) [Timson 2005]; L313M (the ratio of turnover number to Km-value is 3.0fold lower than the wild-type ratio) [Timson 2005]; N34S (very little change in steady-state kinetic parameters compared with the wild-type protein. Mutant enzyme is more susceptible to proteolysis than the wild-type protein, presence of substrate at saturating level (1 mM) partially protect the enzyme from proteolysis) [Timson 2005]; R335H (the ratio of turnover number to KM-value is 3.5fold lower than the wild-type ratio) [Timson 2005]; V94M (the ratio of turnover number to Km-value is 75fold lower than the wild-type ratio) [Timson 2005]; C307Y (normal activity with respect to UDP-galactose, complete loss of activity with respect to UDP-N-acetylgalactosamine) [Schulz 2004]; S132A (complete loss of activity with respect to interconversion of UDP-glucose and UDP-galactose and of UDP-GalNAc and UDP-GlcNAc) [Schulz 2004]; S132A/Y157F (complete loss of activity with respect to interconversion of UDP-glucose and UDP-galactose and of UDP-GalNAc and UDP-GlcNAc) [Schulz 2004]; Y157F (complete loss of activity with respect to interconversion of UDP-glucose and UDP-galactose and of UDP-GalNAc and UDP-GlcNAc) [Schulz 2004]; A25V (the mutant shows reduced activity compared to the wild-type enzyme) [Bang 2009]; D69E (the mutant shows reduced activity compared to the wild-type enzyme) [Bang 2009]; E165K (unstable mutant) [Bang 2009]; G302D (the mutant enzyme is not able to rescue galactose-sensitive cell proliferation when stably expressed in ldlD cells) [Bang 2009]; R169W (the mutant shows reduced activity compared to the wild-type enzyme) [Bang 2009]; R239W (the mutant enzyme is not able to rescue galactose-sensitive cell proliferation when stably expressed in ldlD cells) [Bang 2009]
Variants in Homo sapiens: R335H (the mutant shows reduced activity compared to the wild-type enzyme) [Bang 2009]; R40C (the mutant shows reduced activity compared to the wild-type enzyme) [Bang 2009]; W336X (unstable mutant) [Bang 2009]; D103G (the mutant demonstrates 82.1% residual activity) [McCorvie 2011]; G90E (the mutant demonstrates 1% residual activity) [McCorvie 2011]; L183P (the mutant demonstrates 3.3% residual activity) [McCorvie 2011]; M284K (the mutant is active in vivo, but not in vitro and shows reduced enzymatic activity (1.1% residual activity) and reduced stability towards denaturants in vitro) [McCorvie 2011]; N268D (the mutant demonstrates 63% residual activity) [McCorvie 2011]; N34S (the mutant demonstrates above 65.1% residual activity) [McCorvie 2011]; V94M (the mutant demonstrates 2.6% residual activity) [McCorvie 2011]; Y105C (the mutant demonstrates 13% residual activity) [McCorvie 2011]; silencing gene GALE with specific siRNAs in human chondrocytes [Wen 2014]
Subunits in Homo sapiens: x * 38266, calculation from nucleotide sequence [Daude 1995]; dimer (wild-type protein and all the mutants (N34S, G90E, V94M, D103G, L183P, K257R, L313M, G319E and R335H) are able to form dimers. In all cases, especially with the mutant proteins, some higher molecular mass species are also observed) [Timson 2005]; determination of the structure of human UDP-Gal 4-epimerase. The C-terminal domain is built from five beta-strands and four alpha-helices [Beerens 2015]
Molecular weight in Homo sapiens: 38266 Da (x * 38266, calculation from nucleotide sequence) [Daude 1995]
pH optimum in Homo sapiens: 9.5 (assay at) [Prodan-Zitnik 2009]
Temperature optimum in Homo sapiens: 37 °C (assay at) [Prodan-Zitnik 2009]
Crystal structure in Homo sapiens: suitable crystallization conditions are both at room temperature and at 4°C using sparse matrix screen and the hanging drop method of vapor diffusion. The best crystals are observed growing from polyethylene glycol 8000 and potassium chloride and in the presence of 2 mM NAD+. Typical large crystals are ontained from 18-20% polyethylene glycol 8000, 100 mM Hepes, pH 7.5, and 250 mM KCl at room temperature, crystallization of a epimerase/NADH/UDP-glucose ternary complex [Thoden 2000]; crystallization of the epimerase/UDP-GLcNAc/NADH abortive complex [Thoden 2001]
Cloning in Homo sapiens: expression in Pichia pastoris [Thoden 2000]; expression in Escherichia coli [Timson 2005]; mutant enzymes S132A, Y157F, S132A/Y157F and C307Y are expressed in a null-background strain of Saccharomyces cerevisiae. S132a/Y157F and C307Y are also overexpressed in Pichia pastoris [Schulz 2004]; expression in GALE-null line of Chineses hamster ovary cells. GALE-null cells accumulats abnormally high levels of Hal-1-P and UDP-Gal and abnormally low levels of UDP-Glc and UDP-GLcNAc in the presence of galactose. Human GALE expression corrects each of theses defects [Schulz 2005]; expression of GFP-tagged wild-type enzyme in HEK-293T cells, and transient expression of myc-tagged GALER239W and GALEG302D, and of myc- or FLAG-tagged GALE165K and GALEW336X in HEK-293T cells and in GALE-null ldlD cells [Bang 2009]; expressed in Escherichia coli Rosetta cells and in a gal10-null strain of Saccharomyces cerevisiae strain JFy3835 [McCorvie 2011]; gene GALE, real-time quantitative PCR expression analysis in chondrocytes [Wen 2014]
Purification in Homo sapiens: recombinant enzyme [Timson 2005]; recombinant wild-type and mutant enzymes S132A, Y157F, S132A/Y157F and C307Y [Schulz 2004]; nickel agarose column chromatography [McCorvie 2011]
Names used in Homo sapiens: GalE [Timson 2005, Schulz 2005, Prodan-Zitnik 2009, Bang 2009, McCorvie 2011, Wen 2014, Beerens 2015]; UDP-galactose 4'-epimerase [Schulz 2004, Schulz 2005, McCorvie 2011]; UDP-Glc 4-epimerase [Urbaniak 2006a]; UDP-galactose-4'-epimerase [Prodan-Zitnik 2009]; UDP-galactose-4-epimerase [Prodan-Zitnik 2009, Bang 2009, Wen 2014]; Galactowaldenase [Wen 2014]; cf. EC 5.1.3.7 [Wen 2014]; UDP-Gal 4-epimerase [Beerens 2015]; UDP-hexose 4-epimerase [Beerens 2015]; UDP-sugar 4-epimerase [Beerens 2015]; Uridine diphosphate galactose 4-epimerase [Beerens 2015]

Protein in Arabidopsis thaliana: studied in [D๖rmann 1996, Barber 2006, Roesti 2007]; Columbia-O ecotype [Wubben 2004]; UGE1 (Q42605), UGE3 (Q8LDN8), UGE4 (Q9C7W7), UGE5 (Q9SN58), UGE2 (Q9T0A7) (UGE1 (Q42605): syncytia induced by nematode Heterodera schachtii; UGE3 (Q8LDN8): syncytia induced by nematode Heterodera schachtii; UGE4 (Q9C7W7): syncytia induced by nematode Heterodera schachtii; UGE5 (Q9SN58): syncytia induced by nematode Heterodera schachtii; UGE2 (Q9T0A7): syncytia induced by nematode Heterodera schachtii) [Siddique 2009]; UGE1 (Q42605), UGE3 (Q8LDN8), UGE4 (Q9C7W7), UGE5 (Q9SN58), UGE2 (Q9T0A7) [Kotake 2009]; UGE4 (Q9C7W7) [Wang 2015]
Natural substrates and products in Arabidopsis thaliana: UDP-D-glucose <=> UDP-D-galactose (carbohydrate biosynthesis) [Barber 2006]; UDP-D-glucose <=> UDP-D-galactose (carbohydrate catabolism) [Barber 2006]; UDP-alpha-D-glucose <=> UDP-alpha-D-galactose [Roesti 2007]; UDP-D-glucose <=> UDP-D-galactose [Kotake 2009]
Substrates and products in Arabidopsis thaliana: UDP-galactose -> UDP-glucose [D๖rmann 1996]; UDP-galactose -> UDP-glucose (RDH1 is a likely target of root-specific negative regulation by ethylene and loss of RDH1 function results in a heightened sensitivity of root tissues to both ethylene and auxin) [Wubben 2004]
Cofactors in Arabidopsis thaliana: NAD+ (not dependent on addition of NAD+) [D๖rmann 1996]; NAD+ [Barber 2006]; NAD+ (is particularly important) [Barber 2006]
Metals and ions in Arabidopsis thaliana: NaCl (increases the activity) [Barber 2006]
Inhibitors (-) in Arabidopsis thaliana: Salt (moderately inhibited by high salt concentrations) [D๖rmann 1996]; inhibited by combination of 100 microM NADH and 10 microM NAD+ [Barber 2006]; NaCl [Barber 2006]; NADH (slightly inhibiting) [Barber 2006]; NADPH (very weak inhibitory effect) [Barber 2006]; UDP [Barber 2006]
KM in Arabidopsis thaliana: 0.09 mM for UDP-glucose (values are indirectly determined from the Haldane relationship) [Barber 2006]; 0.1-0.13 mM for UDP-galactose (Different enzyme concentrations give slight variations in activity.) [Barber 2006]; 0.13 mM for UDP-glucose (values are indirectly determined from the Haldane relationship) [Barber 2006]; 0.17-0.22 mM for UDP-galactose (Different enzyme concentrations give slight variations in activity.) [Barber 2006]; 0.19 mM for UDP-glucose (values are indirectly determined from the Haldane relationship) [Barber 2006]; 0.19-0.22 mM for UDP-galactose (Different enzyme concentrations give slight variations in activity.) [Barber 2006]; 0.23-0.3 mM for UDP-galactose (Different enzyme concentrations give slight variations in activity.) [Barber 2006]; 0.56 mM for UDP-glucose (values are indirectly determined from the Haldane relationship) [Barber 2006]; 0.76 mM for UDP-glucose (values are indirectly determined from the Haldane relationship) [Barber 2006]; 0.057 mM for UDP-D-galactose (recombinant enzyme UGE4, 100 mM glycine/NaOH (pH 8.6), 0.015-1 mM UDP-Gal, 2 mM NAD+ and 40 mU of UDP-Glc dehydrogenase) [Kotake 2009]; 0.068 mM for UDP-D-galactose (recombinant enzyme UGE3, 100 mM glycine/NaOH (pH 8.6), 0.015-1 mM UDP-Gal, 2 mM NAD+ and 40 mU of UDP-Glc dehydrogenase) [Kotake 2009]; 0.087 mM for UDP-D-galactose (recombinant Arabidopsis thaliana enzyme UGE1, 100 mM glycine/NaOH (pH 8.6), 0.015-1 mM UDP-Gal, 2 mM NAD+ and 40 mU of UDP-Glc dehydrogenase) [Kotake 2009]; 0.095 mM for UDP-D-galactose (recombinant Arabidopsis thaliana enzyme UGE2, 100 mM glycine/NaOH (pH 8.6), 0.015-1 mM UDP-Gal, 2 mM NAD+ and 40 mU of UDPGlc dehydrogenase) [Kotake 2009]; 0.15 mM for UDP-D-galactose (recombinant enzyme UGE5, 100 mM glycine/NaOH (pH 8.6), 0.015-1 mM UDP-Gal, 2 mM NAD+ and 40 mU of UDP-glucose dehydrogenase) [Kotake 2009]
kcat in Arabidopsis thaliana: 2-8 s-1 for UDP-glucose (The approximate value is estimated from reaction velocities at saturating substrate concentrations (59 mM).) [Barber 2006]; 19 s-1 for UDP-glucose (The approximate value is estimated from reaction velocities at saturating substrate concentrations (59 mM).) [Barber 2006]; 23-24 s-1 for UDP-galactose (Different enzyme concentrations give slight variations in activity.) [Barber 2006]; 24 s-1 for UDP-glucose (The approximate value is estimated from reaction velocities at saturating substrate concentrations (59 mM).) [Barber 2006]; 28-34 s-1 for UDP-galactose (Different enzyme concentrations give slight variations in activity.) [Barber 2006]; 32 s-1 for UDP-glucose (The approximate value is estimated from reaction velocities at saturating substrate concentrations (59 mM).) [Barber 2006]; 33 s-1 for UDP-glucose (The approximate value is estimated from reaction velocities at saturating substrate concentrations (59 mM).) [Barber 2006]; 42-66 s-1 for UDP-galactose (Different enzyme concentrations give slight variations in activity.) [Barber 2006]; 89-101 s-1 for UDP-galactose (Different enzyme concentrations give slight variations in activity.) [Barber 2006]; 115-128 s-1 for UDP-galactose (Different enzyme concentrations give slight variations in activity.) [Barber 2006]; 9 s-1 for UDP-D-galactose (recombinant Arabidopsis thaliana enzyme) [Kotake 2009]; 20 s-1 for UDP-D-galactose (recombinant enzyme UGE4) [Kotake 2009]; 27 s-1 for UDP-D-galactose (recombinant enzyme UGE3) [Kotake 2009]; 55 s-1 for UDP-D-galactose (recombinant Arabidopsis thaliana enzyme UGE2) [Kotake 2009]; 64 s-1 for UDP-D-galactose (recombinant enzyme UGE5) [Kotake 2009]
kcat/KM in Arabidopsis thaliana: 103 mM-1 s-1 for UDP-D-galactose (recombinant Arabidopsis thaliana enzyme UGE1, 100 mM glycine/NaOH (pH 8.6), 0.015-1 mM UDP-Gal, 2 mM NAD+ and 40 mU of UDP-glucose dehydrogenase) [Kotake 2009]; 350 mM-1 s-1 for UDP-D-galactose (recombinant enzyme UGE4, 100 mM glycine/NaOH (pH 8.6), 0.015-1 mM UDP-Gal, 2 mM NAD+ and 40 mU of UDP-glucose dehydrogenase) [Kotake 2009]; 397 mM-1 s-1 for UDP-D-galactose (recombinant enzyme UGE3, 100 mM glycine/NaOH (pH 8.6), 0.015-1 mM UDP-Gal, 2 mM NAD+ and 40 mU of UDP-glucose dehydrogenase) [Kotake 2009]; 435 mM-1 s-1 for UDP-D-galactose (recombinant enzyme UGE5, 100 mM glycine/NaOH (pH 8.6), 0.015-1 mM UDP-Gal, 2 mM NAD+ and 40 mU of UDP-glucose dehydrogenase) [Kotake 2009]; 578 mM-1 s-1 for UDP-D-galactose (recombinant Arabidopsis thaliana enzyme UGE2, 100 mM glycine/NaOH (pH 8.6), 0.015-1 mM UDP-Gal, 2 mM NAD+ and 40 mU of UDP-glucose dehydrogenase) [Kotake 2009]
Function in Arabidopsis thaliana: physiological function (bifunctional cytosolic UDP-glucose 4-epimerase catalyses the interconversion between UDP-D-xylose and UDP-L-arabinose in plants) [Kotake 2009]; malfunction (identification of a mutant allele of UDP-glucose epimerase 4 (UGE4)/root hair defective 1/root epidermal bulgar 1, which is a mutant with swollen root epidermal cells and has an altered sugar composition in cell wall polysaccharides. Importantly, these defects including aggregate formation are restored by supplementation of D-galactose in the medium. Intracellular aggregates in the uge4 mutant contains endomembrane markers in the secretory and vacuolar pathways. The lack of UGE4 function affects the structure of the endoplasmic reticulum or trafficking of the endoplasmic reticulum marker. Phenotype, overview. Disruption of the cytoskeleton is not a primary cause of the endomembrane aggregates in the uge4 mutant) [Wang 2015]; physiological function (UDP-D-galactose synthesis by UDP-glucose 4-epimerase 4 is required for organization of the trans-Golgi network/early endosome in Arabidopsis thaliana root epidermal cells. UDP-D-galactose synthesis by UGE4 is important for endomembrane organization in addition to cell wall structure) [Wang 2015]
Localisation in Arabidopsis thaliana: cytoplasm [Barber 2006]; Golgi apparatus [Barber 2006]; cytosol [Kotake 2009]; early endosome [Wang 2015]; trans-Golgi network [Wang 2015]
Source tissue in Arabidopsis thaliana: root (the gene is expressed in all tissues, with highest expression level in the stems and roots) [D๖rmann 1996]; stem (the gene is expressed in all tissues, with highest expression level in the stems and roots) [D๖rmann 1996]; root (Heterodera schachtii parasitism strongly downregulates RDH1 expression in the root 3 days after inoculation) [Wubben 2004]; phloem [Roesti 2007]; pollen tube [Roesti 2007]; xylem [Roesti 2007]; root [Siddique 2009, Wang 2015]; seedling [Siddique 2009, Wang 2015]; epidermal cell [Wang 2015]
Variants in Arabidopsis thaliana: identification of a mutant allele of UDP-glucose epimerase 4 (UGE4)/root hair defective 1/root epidermal bulgar 1, which is a mutant with swollen root epidermal cells and has an altered sugar composition in cell wall polysaccharides, phenotype, overview [Wang 2015]
Subunits in Arabidopsis thaliana: dimer [Barber 2006]

References:
[Bergren 1973] Bergren, W.R.; Ng, W.G.; Donnell, G.N. Uridine diphosphate galactose 4-epimerase in human and other mammalian hemolysates (1973), Biochim. Biophys. Acta, 315, 464-472.
[Tamada 1994] Tamada, Y.; Swanson, B.A.; Arabshahi, A.; Frey, P.A. Preparation and characterization of a bifunctional fusion enzyme composed of UDP-galactose 4-epimerase and galactose-1-P uridylyltransferase (1994), Bioconjug. Chem., 5, 660-665.
[Daude 1995] Daude, N.; Gallaher, T.K.; Zeschnigk, M.; Starzinski-Powitz, A.; Petry, K.G.; Haworth, I.S.; Reichhardt, J.K.V. Molecular cloning, characterization, and mapping of a full-length cDNA encoding human UDP-galactose 4'-epimerase (1995), Biochem. Mol. Med., 56, 1-7.
[Liu 1996] Liu, Y.; Vanhooke, J.L.; Frey, P.A. UDP-galactose 4-epimerase: NAD+ content and a charge-transfer band associated with the substrate-induced conformational transition (1996), Biochemistry, 35, 7615-7620.
[D๖rmann 1996] D๖rmann, P.; Benning, C. Functional expression of uridine 5'-diphospho-glucose 4-epimerase (EC 5.1.3.2) from Arabidopsis thaliana in Saccharomyces cerevisiae and Escherichia coli (1996), Arch. Biochem. Biophys., 327, 27-34.
[Nayar 1997] Nayar, S.; Bhattacharyya, D. UDP-galactose 4-epimerase from Escherichia coli: existence of a catalytic monomer (1997), FEBS Lett., 409, 449-451.
[Dutta 1997] Dutta, S.; Maiti, N.R.; Bhattacharyya, D. Reversible folding of UDP-galactose 4-epimerase from Escherichia coli (1997), Eur. J. Biochem., 244, 407-413.
[Thoden 1996a] Thoden, J.B.; Frey, P.A.; Holden, H.M. High-resolution X-ray structure of UDP-galactose 4-epimerase complexed with UDP-phenol (1996), Protein Sci., 5, 2149-2161.
[Thoden 1996c] Thoden, J.B.; Frey, P.A.; Holden, H.M. Crystal structures of the oxidized and reduced forms of UDP-galactose 4-epimerase isolated from Escherichia coli (1996), Biochemistry, 35, 2557-2566.
[Barat 2001] Barat, B.; Bhattacharyya, D. UDP-galactose 4-epimerase from Escherichia coli: formation of catalytic site during reversible folding (2001), Arch. Biochem. Biophys., 391, 188-196.
[Thoden 2000] Thoden, J.B.; Wohlers, T.M.; Fridovich-Keil, J.L.; Holden, H.M. Crystallographic evidence for Tyr 157 functioning as the active site base in human UDP-galactose 4-epimerase (2000), Biochemistry, 39, 5691-5701.
[Wei 2001] Wei, Y.; Lin, J.; Frey, P.A. 13C NMR analysis of electrostatic interactions between NAD+ and active site residues of UDP-galactose 4-epimerase: implications for the activation induced by uridine nucleotides (2001), Biochemistry, 40, 11279-11287.
[Berger 2001] Berger, E.; Arabshahi, A.; Wei, Y.; Schilling, J.F.; Frey, P.A. Acid-base catalysis by UDP-galactose 4-epimerase: correlations of kinetically measured acid dissociation constants with thermodynamic values for tyrosine 149 (2001), Biochemistry, 40, 6699-6705.
[Thoden 2001] Thoden, J.B.; Wohlers, T.M.; Fridovich-Keil, J.L.; Holden, H.M. Human UDP-galactose 4-epimerase. Accommodation of UDP-N-acetylglucosamine within the active site (2001), J. Biol. Chem., 276, 15131-15136.
[Holden 2003] Holden, H.M.; Rayment, I.; Thoden, J.B. Structure and function of enzymes of the Leloir pathway for galactose metabolism (2003), J. Biol. Chem., 278, 43885-43888.
[Timson 2005] Timson, D.J. Functional analysis of disease-causing mutations in human UDP-galactose 4-epimerase (2005), FEBS J., 272, 6170-6177.
[Schulz 2004] Schulz, J.M.; Watson, A.L.; Sanders, R.; Ross, K.L.; Thoden, J.B.; Holden, H.M.; Fridovich-Keil, J.L. Determinants of function and substrate specificity in human UDP-galactose 4'-epimerase (2004), J. Biol. Chem., 279, 32796-32803.
[Schulz 2005] Schulz, J.M.; Ross, K.L.; Malmstrom, K.; Krieger, M.; Fridovich-Keil, J.L. Mediators of galactose sensitivity in UDP-galactose 4'-epimerase-impaired mammalian cells (2005), J. Biol. Chem., 280, 13493-13502.
[Wubben 2004] Wubben, M.J.2nd.; Rodermel, S.R.; Baum, T.J. Mutation of a UDP-glucose-4-epimerase alters nematode susceptibility and ethylene responses in Arabidopsis roots (2004), Plant J., 40, 712-724.
[Guo 2007] Guo, H.; Yi, W.; Li, L.; Wang, P.G. Three UDP-hexose 4-epimerases with overlapping substrate specificity coexist in E. coli O86:B7 (2007), Biochem. Biophys. Res. Commun., 356, 604-609.
[Guo 2006] Guo, H.; Li, L.; Wang, P.G. Biochemical characterization of UDP-GlcNAc/Glc 4-epimerase from Escherichia coli O86:B7 (2006), Biochemistry, 45, 13760-13768.
[Urbaniak 2006a] Urbaniak, M.D.; Tabudravu, J.N.; Msaki, A.; Matera, K.M.; Brenk, R.; Jaspars, M.; Ferguson, M.A. Identification of novel inhibitors of UDP-Glc 4-epimerase, a validated drug target for african sleeping sickness (2006), Bioorg. Med. Chem. Lett., 16, 5744-5747.
[Zhang 2006] Zhang, H.C.; Bi, J.Y.; Chen, C.; Huang, G.L.; Qi, Q.S.; Xiao, M.; Wang, P.G. Immobilization of UDP-galactose 4-epimerase from Escherichia coli on the yeast cell surface (2006), Biosci. Biotechnol. Biochem., 70, 2303-2306.
[Barber 2006] Barber, C.; Roesti, J.; Rawat, A.; Findlay, K.; Roberts, K.; Seifert, G.J. Distinct properties of the five UDP-D-glucose/UDP-D-galactose 4-epimerase isoforms of Arabidopsis thaliana (2006), J. Biol. Chem., 281, 17276-17285.
[Roesti 2007] Roesti, J.; Barton, C.J.; Albrecht, S.; Dupree, P.; Pauly, M.; Findlay, K.; Roberts, K.; Seifert, G.J. UDP-glucose 4-epimerase isoforms UGE2 and UGE4 cooperate in providing UDP-galactose for cell wall biosynthesis and growth of Arabidopsis thaliana (2007), Plant Cell, 19, 1565-1579.
[Siddique 2009] Siddique, S.; Endres, S.; Atkins, J.M.; Szakasits, D.; Wieczorek, K.; Hofmann, J.; Blaukopf, C.; Urwin, P.E.; Tenhaken, R.; Grundler, F.M.; Kreil, D.P.; Bohlmann, H. Myo-inositol oxygenase genes are involved in the development of syncytia induced by Heterodera schachtii in Arabidopsis roots (2009), New Phytol., 184, 457-472.
[Kotake 2009] Kotake, T.; Takata, R.; Verma, R.; Takaba, M.; Yamaguchi, D.; Orita, T.; Kaneko, S.; Matsuoka, K.; Koyama, T.; Reiter, W.D.; Tsumuraya, Y. Bifunctional cytosolic UDP-glucose 4-epimerases catalyse the interconversion between UDP-D-xylose and UDP-L-arabinose in plants (2009), Biochem. J., 424, 169-177.
[Prodan-Zitnik 2009] Prodan-Zitnik, I.; Karas-Kuzelicki, N.; Lukac-Bajalo, J. Positive correlation between galactose-1-phosphate uridyltransferase (GALT) and UDP-galactose-4-epimerase (GALE) activities (2009), Clin. Biochem., 42, 1561-1564.
[Bang 2009] Bang, Y.L.; Nguyen, T.T.; Trinh, T.T.; Kim, Y.J.; Song, J.; Song, Y.H. Functional analysis of mutations in UDP-galactose-4-epimerase (GALE) associated with galactosemia in Korean patients using mammalian GALE-null cells (2009), FEBS J., 276, 1952-1961.
[Kim 2011] Kim, H.J.; Kang, S.Y.; Park, J.J.; Kim, P. Novel activity of UDP-galactose-4-epimerase for free monosaccharide and activity improvement by active site-saturation mutagenesis (2011), Appl. Biochem. Biotechnol., 163, 444-451.
[McCorvie 2011] McCorvie, T.J.; Wasilenko, J.; Liu, Y.; Fridovich-Keil, J.L.; Timson, D.J. In vivo and in vitro function of human UDP-galactose 4-epimerase variants (2011), Biochimie, 93, 1747-1754.
[Frey 2013] Frey, P.A.; Hegeman, A.D. Chemical and stereochemical actions of UDP-galactose 4-epimerase (2013), Acc. Chem. Res., 46, 1417-1426.
[Wen 2014] Wen, Y.; Qin, J.; Deng, Y.; Wang, H.; Magdalou, J.; Chen, L. The critical role of UDP-galactose-4-epimerase in osteoarthritis modulating proteoglycans synthesis of the articular chondrocytes (2014), Biochem. Biophys. Res. Commun., 452, 906-911 .
[Beerens 2015] Beerens, K.; Soetaert, W.; Desmet, T. UDP-hexose 4-epimerases a view on structure, mechanism and substrate specificity (2015), Carbohydr. Res., 414, 8-14 .
[Wang 2015] Wang, S.; Ito, T.; Uehara, M.; Naito, S.; Takano, J. UDP-D-galactose synthesis by UDP-glucose 4-epimerase 4 is required for organization of the trans-Golgi network/early endosome in Arabidopsis thaliana root epidermal cells (2015), J. Plant Res., 128, 863-873 .